MNXR99726: Galactoside 2-alpha-L-fucosyltransferase 1

Reaction: GDP + Type IIIH glycolipid = GDP-L-fucose + (Gal)3 (GalNAc)1 (Glc)1 (GlcNAc)1 (LFuc)1 (Cer)1
Not balanced or not checked.

The same reaction in each source database:
- BiGG FUT15g_cho (Galactoside 2-alpha-L-fucosyltransferase 1): GDP C10H12N5O11P2 + H+ + Type IIIH glycolipid = GDP-L-fucose + (Gal)3 (GalNAc)1 (Glc)1 (GlcNAc)1 (LFuc)1 (Cer)1
